Organism: Xenopus laevis

Steps in order:

(1) Binding
Reaction: beta-catenin (ctnnb1.L) + Axin (axin1.L) + GSK-3 (gsk3b.L) + APC (apc.L) -> Axin:APC:beta-catenin:GSK-3 {form 2}
Compartment: cytosol
Where:
  Axin:APC:beta-catenin:GSK-3 {form 2} = complex of Axin (axin1.L), APC (apc.L), beta-catenin (ctnnb1.L), GSK-3 (gsk3b.L)
References, PMID: 15473860
Followed by: step 2

(2) Phosphorylation reaction
Reaction: beta-catenin (ctnnb1.L) -> beta-catenin_p (ctnnb1.L) {phosphorylated}
Compartment: cytosol
Catalyst: GSK-3 (gsk3b.L)
References, PMID: 8666229, 15473860
Followed by: step 3

(3) Ubiquitination
Reaction: beta-catenin_p (ctnnb1.L) {phosphorylated} -> beta-catenin_p_Ub (ctnnb1.L) {ubiquitinated, phosphorylated}
Compartment: cytosol
Catalyst: SCF ubiquitin ligase complex {form 1}
Where:
  SCF ubiquitin ligase complex {form 1} = complex of Cul1, beta-TrCP, Skp1, Rbx1 (IMR_0000971)
  Cul1: any of CUL1
  beta-TrCP: any of BTRC
  Skp1: any of SKP1
References, PMID: 10228155, 15473860, 10072378
Followed by: step 4

(4) Proteasome degradation
Reaction: beta-catenin_p_Ub (ctnnb1.L) {ubiquitinated, phosphorylated} -> (degraded)
Compartment: cytosol
Catalyst: 26S proteasome
References, PMID: 15473860

Members (4): apc.L, axin1.L, ctnnb1.L, gsk3b.L
Homo sapiens genes: BTRC, CUL1, IMR_0000971, SKP1

Pathway: Beta catenin degradation signaling (Xenopus) ( Xenopus axis formation Wnt signaling pathway Diagram )
INOH (Pathway Commons 12) P249; GO: SCF-dependent proteasomal ubiquitin-dependent protein catabolic process (GO:0031146)

References, PMID: 15473860